MNXR122378: RXN-8559.c

Reaction: diphosphate + beta-longipinene = (2E,6E)-farnesyl diphosphate
Mass and charge balanced.
Compounds:
- diphosphate (MNXM11; chebi:33019), HO7P2, charge -3, SMILES [H]OP(=O)([O-])OP(=O)([O-])[O-]
- beta-longipinene (MNXM22513; chebi:192781), C15H24, charge 0, SMILES C=C1CCC2C3C1C2(C)CCCC3(C)C
- (2E,6E)-farnesyl diphosphate (MNXM1363833; chebi:175763), C15H25O7P2, charge -3, SMILES CC(C)=CCC/C(C)=C/CC/C(C)=C/COP(=O)([O-])OP(=O)([O-])[O-]
EC numbers: 4.2.3; 4.2.3.-

The same reaction in each source database:
- MetaCyc RXN-8559: (2E,6E)-farnesyl diphosphate => beta-longipinene + diphosphate
- ModelSEED rxn25005 (RXN-8559.c): Farnesyldiphosphate = PPi + H+ + beta-longipinene
